ASCL1 (achaete-scute family bHLH transcription factor 1)
Homo sapiens, OmniPath curated transcription factor targets

Targets, with the resources that list them (7):
- CHRNA3 (cholinergic receptor nicotinic alpha 3 subunit): CollecTRI, DoRothEA, ExTRI, TRRUST; PMID 20124469
- CHRNA5 (cholinergic receptor nicotinic alpha 5 subunit): CollecTRI, DoRothEA, TRRUST; PMID 20124469
- CHRNB4 (cholinergic receptor nicotinic beta 4 subunit): CollecTRI, DoRothEA, HOCOMOCO, TRRUST; PMID 20124469
- DKK1 (dickkopf Wnt signaling pathway inhibitor 1): CollecTRI, DoRothEA, Pavlidis2021, SIGNOR, TRRUST; PMID 19744316, 23707066
- IGF2 (insulin like growth factor 2): CollecTRI, DoRothEA, TRRUST; PMID 20842449
- PCSK6 (proprotein convertase subtilisin/kexin type 6): CollecTRI, DoRothEA, DoRothEA-A, GEREDB, GOA, HTRI, HTRIdb, Pavlidis2021, ReMap, TRRUST; PMID 11736660
- TPH1 (tryptophan hydroxylase 1): CollecTRI, DoRothEA, ExTRI, TRRUST; PMID 15870121, 19744316
